Relations of Homo sapiens CEBPG in Comparative Toxicogenomics Database, through Pathway Commons
This database curates links between chemicals and genes. Its gene-to-gene pairs are inferred by rule, often only because both genes are linked to the same chemical, so the cited papers may not show a direct effect.

CEBPG has its expression controlled by EGF [PMID 24758408].
CEBPG has its state changed by AQP7 [PMID 11972053, 32406909]; AQP9 [PMID 11972053, 19341753, 32406909]; AS3MT [PMID 28537708, 32406909]; CTSL [PMID 23968587, 32406909]; GSTO1 [PMID 16930657, 32406909]; PNP [PMID 12928150, 19248796, 32406909]; SLCO1B1 [PMID 16479312, 32406909].
CEBPG is affected by (+)-catechin [PMID 15465739]; 1-nitropyrene [PMID 19041380]; 17beta-estradiol [PMID 20068009, 24758408, 31614463]; 2,2',4,4'-Tetrabromodiphenyl ether [PMID 19095052]; 2,3,7,8-tetrachlorodibenzodioxine [PMID 18336851, 20106945, 21215274, 21632981, 33387578]; 2-methylcholine [PMID 21179406]; 8-Br-cAMP [PMID 22079614]; AM-251 [PMID 16500647]; Arsenic [PMID 25304211]; Copper [PMID 20971185]; Delta(9)-tetrahydrocannabinol [PMID 29691375, 30283037]; Didecyldimethylammonium [PMID 32763356]; Flavonoids analog [PMID 15465739]; Lactic Acid [PMID 30851411]; N-methyl-4-phenylpyridinium [PMID 24810058, 28801915]; S-(1,2-dichlorovinyl)-L-cysteine [PMID 33725128]; Zinc deficiency [PMID 18593933]; acrylamide [PMID 32763439]; all-trans-retinoic acid [PMID 15498508, 17218384, 33167477]; arsenite(3-) [PMID 32406909]; benzo[a]pyrene [PMID 20106945, 21632981, 27901495]; benzo[a]pyrene diol epoxide I [PMID 19150397, 20382639]; bexarotene [PMID 17178900]; bisphenol A [PMID 20678512, 21786754, 22194820, 25181051, 29275510, 30816183 and 1 more]; butan-1-ol [PMID 29432896].
CEBPG is affected by chloropicrin [PMID 26352163]; cisplatin [PMID 21858171, 27594783]; cobalt dichloride [PMID 19376846]; copper(II) oxide [PMID 22077320]; copper(II) sulfate [PMID 19549813]; crocidolite asbestos [PMID 25757056]; cyclosporin A [PMID 20106945, 21632981, 22147139, 25562108]; disodium selenite [PMID 18175754]; geraniol [PMID 27683099]; hydrogen peroxide [PMID 20044591]; leflunomide [PMID 28988120]; malathion [PMID 32069766]; methyl methanesulfonate [PMID 23649840]; methylmercury chloride [PMID 23458150, 28001369]; nickel dichloride [PMID 17312168]; paracetamol [PMID 21420995, 29067470, 33387578]; perfluorononanoic acid [PMID 32588087]; perfluorooctanoic acid [PMID 19162173, 32588087]; phenobarbital [PMID 19159669, 23091169]; piroxicam [PMID 21858171]; polyphenol [PMID 15465739]; progesterone [PMID 18037150]; sodium arsenite [PMID 28595984, 34032870]; sunitinib [PMID 31533062]; tamibarotene [PMID 15498508].
CEBPG is affected by thapsigargin [PMID 22378314, 29453283]; tunicamycin [PMID 22378314, 29453283]; valproic acid [PMID 25979313]; vorinostat [PMID 22083351].
CEBPG is in a complex with G3BP1.